Possible Homo sapiens genes, matched automatically to the figure's text: STAT3, HMGB1, TLR4, MTOR

Caption: Molecular pathways involved in acitretin-induced hepatotoxicity. Acitretin induces mitochondrial dysfunction and excessive generation of reactive oxygen species (ROS), resulting in oxidative stress and the release of damage-associated molecular patterns (DAMPs), notably high-mobility group box 1 (HMGB1). HMGB1 activates the Toll-like receptor 4 (TLR4), triggering the phosphoinositide 3-kinase (PI3K)/mammalian target of rapamycin (mTOR) signaling cascade, which leads to the nuclear translocation of nuclear factor kappa B (NF-κB). This results in the upregulation of pro-inflammatory cytokines, including tumor necrosis factor-alpha (TNF-α) and interleukin-6 (IL-6), as well as matrix remodeling proteins such as matrix metalloproteinase-9 (MMP-9) and transforming growth factor-beta (TGF-β). Additionally, IL-6 plays a key role in activating the Janus kinase/signal transducer and activator of transcription 3 (JAK/STAT3) pathway, further amplifying inflammatory and fibrotic responses. Apoptotic signaling is also promoted via caspase-3 activation, contributing to acitretin-induced liver injury. Created in BioRender. Elgindy, A. (2025) https://BioRender.com/rzudedw
Paper: Protective effects of melatonin and naringenin against acitretin induced hepatotoxicity via modulation of oxidative stress and inflammatory signaling. Samia S. Sokar, et al. Sci Rep. 2025;15(NA). PMC12391416, F12
Pathway figure: Molecular pathways involved in acitretin-induced hepatotoxicity
